Effect of Cellular Interaction on Glycolytic Oscillations in Yeast (CellML model, repository ModelEngineering/ExplorerSB)

Publication: PMID 10702114

This CellML model runs in both OpenCell and COR to recreate the published results. The units have been checked and they are consistent. Note that the CellML model represents a single cell (N=1).
ABSTRACT: On the basis of a detailed model of yeast glycolysis, the effect of intercellular dynamics is analysed theoretically. The model includes the main steps of anaerobic glycolysis, and the production of ethanol and glycerol. Transmembrane diffusion of acetaldehyde is included, since it has been hypothesized that this substance mediates the interaction. Depending on the kinetic parameter, the single-cell model shows both stationary and oscillatory behaviour. This agrees with experimental data with respect to metabolite concentrations and phase shifts. The inclusion of intercellular coupling leads to a variety of dynamical modes, such as synchronous oscillations, and different kinds of asynchronous behavior. These oscillations can co-exist, leading to bi- and tri-rhythmicity. The corresponding parameter regions have been identified by a bifurcation analysis. The oscillatory dynamics of synchronized cell populations are investigated by calculating the phase responses to acetaldehyde pulses. Simulations are performed with respect to the synchronization of two subpopulations that are oscillating out of phase before mixing. The effect of the various process on synchronization is characterized quantitatively. While continuous exchange of acetaldehyde might synchronize the oscillations for appropriate sets of parameter values, the calculated synchronization time is longer than that observed experimentally. It is concluded either that addition to the transmembrane exchange of acetaldehyde, other processes may contribute to intercellular coupling, or that intracellular regulator feedback plays a role in the acceleration of the synchronization. for appropriate sets of parameter values, the calculated synchronization time is longer than that observed experimentally. It is concluded either that addition to the transmembrane exchange of acetaldehyde, other processes may contribute to intercellular coupling, or that intracellular regulator feedback plays a role in the acceleration of the synchronization.
The original paper reference is cited below:
Effect of cellular interaction on glycolytic oscillations in yeast: a theoretical investigation, Jana Wolf and Reinhart Heinrich, 2000, Biochemical Journal, 345, 321-334. PubMed ID: 10702114

Component S1
  values: S1 = 5.8 millimolar
  d(S1)/dtime = Jo - v1
Component S2
  values: S2 = 0.9 millimolar
  d(S2)/dtime = 2 * v1 - (v2 + v6)
Component S3
  values: S3 = 0.2 millimolar
  d(S3)/dtime = v2 - v3
Component S4
  values: S4 = 0.2 millimolar
  d(S4)/dtime = v3 - (v4 + J)
Component S4_ex
  values: S4_ex = 0.1 millimolar, phi = 0.1
  d(S4_ex)/dtime = phi * J - v7
Component A3
  values: A3 = 2.4 millimolar
  d(A3)/dtime = 2 * v3 - (2 * v1 + v5)
Component A2
  values: A = 4 millimolar
  A2 = A - A3
Component N2
  values: N2 = 0.1 millimolar
  d(N2)/dtime = v2 - (v4 + v6)
Component N1
  values: N = 1 millimolar
  N1 = N - N2
Component v1
  values: K_I = 0.52 millimolar, k_1 = 100 second order rate constant, q = 4
  v1 = k_1 * S1 * A3 * f_A3
  f_A3 = (1 + (A3 / K_I)^q)^(-1)
Component v2
  values: k_2 = 6 second order rate constant
  v2 = k_2 * S2 * N1
Component v3
  values: k_3 = 16 second order rate constant
  v3 = k_3 * S3 * A2
Component v4
  values: k_4 = 100 second order rate constant
  v4 = k_4 * S4 * N2
Component v5
  values: k_5 = 1.28 first order rate constant
  v5 = k_5 * A3
Component v6
  values: k_6 = 12 second order rate constant
  v6 = k_6 * S2 * N2
Component v7
  values: k = 1.3 first order rate constant
  v7 = k * S4_ex
Component glucose_influx_rate
  values: Jo = 3 flux
Component S4_flux_rate_across_the_plasma_membrane
  values: kappa = 13 first order rate constant
  J = kappa * (S4 - S4_ex)